Organism: Pseudomonas aeruginosa PAO1
Location: Cytoplasmic
General function: Replication, recombination and repair
Specific function: Involved in the recF recombination pathway; its gene expression is under the regulation of the SOS system. It is a DNA helicase

Metabolites
Adenosine triphosphate; ADP; Inorganic phosphate; Water

Gene Ontology
Component: cell part; intracellular
Function: adenyl nucleotide binding; adenyl ribonucleotide binding; ATP binding; ATP-dependent 3'-5' DNA helicase activity; ATP-dependent DNA helicase activity; ATP-dependent helicase activity; ATPase activity; ATPase activity, coupled; binding; catalytic activity; DNA helicase activity; helicase activity; hydrolase activity; hydrolase activity, acting on acid anhydrides; hydrolase activity, acting on acid anhydrides, in phosphorus-containing anhydrides; nucleic acid binding; nucleoside binding; nucleoside-triphosphatase activity; nucleotide binding; purine nucleoside binding; pyrophosphatase activity
Process: cell communication; cellular macromolecule metabolic process; cellular metabolic process; cellular process; cellular response to extracellular stimulus; DNA metabolic process; DNA recombination; DNA repair; DNA replication; macromolecule metabolic process; metabolic process; SOS response

Protein: ATP-dependent DNA helicase recQ (recQ, PA3344)